Sodium Chloride
Canis lupus familiaris, Comparative Toxicogenomics Database, MeSH D012965

Sodium Chloride results in increased expression of protein:
- CLDN4, JUN, SP1 (PMID 23816505)
- SOD2 (PMID 22718889)

Sodium Chloride results in increased phosphorylation of protein:
- MAPK1, MAPK3, MAPK8, MAPK9 (PMID 23816505)

Interactions in context:
- Acetylcysteine inhibits the reaction [Sodium Chloride results in increased expression of CLDN4 protein] (PMID 23816505)
- diphenyleneiodonium inhibits the reaction [Sodium Chloride results in increased expression of CLDN4 protein] (PMID 23816505)
- Glutathione inhibits the reaction [Sodium Chloride results in increased expression of CLDN4 protein] (PMID 23816505)
- manganese(III)-tetrakis(4-benzoic acid)porphyrin inhibits the reaction [Sodium Chloride results in increased expression of CLDN4 protein] (PMID 23816505)
- pyrazolanthrone inhibits the reaction [Sodium Chloride results in increased expression of CLDN4 protein] (PMID 23816505)
- U 0126 inhibits the reaction [Sodium Chloride results in increased expression of CLDN4 protein] (PMID 23816505)
- pyrazolanthrone inhibits the reaction [Sodium Chloride promotes the reaction [SP1 protein binds to JUN protein]] (PMID 23816505)
- Sodium Chloride promotes the reaction [SP1 protein binds to JUN protein] (PMID 23816505)
- U 0126 inhibits the reaction [Sodium Chloride promotes the reaction [SP1 protein binds to JUN protein]] (PMID 23816505)
- Acetylcysteine inhibits the reaction [Sodium Chloride results in increased phosphorylation of MAPK1 protein] (PMID 23816505)
- Glutathione inhibits the reaction [Sodium Chloride results in increased phosphorylation of MAPK1 protein] (PMID 23816505)
- U 0126 inhibits the reaction [Sodium Chloride results in increased phosphorylation of MAPK1 protein] (PMID 23816505)
- Acetylcysteine inhibits the reaction [Sodium Chloride results in increased phosphorylation of MAPK3 protein] (PMID 23816505)
- Glutathione inhibits the reaction [Sodium Chloride results in increased phosphorylation of MAPK3 protein] (PMID 23816505)
- U 0126 inhibits the reaction [Sodium Chloride results in increased phosphorylation of MAPK3 protein] (PMID 23816505)
- Acetylcysteine inhibits the reaction [Sodium Chloride results in increased phosphorylation of MAPK8 protein] (PMID 23816505)
- Glutathione inhibits the reaction [Sodium Chloride results in increased phosphorylation of MAPK8 protein] (PMID 23816505)
- pyrazolanthrone inhibits the reaction [Sodium Chloride results in increased phosphorylation of MAPK8 protein] (PMID 23816505)
- Acetylcysteine inhibits the reaction [Sodium Chloride results in increased phosphorylation of MAPK9 protein] (PMID 23816505)
- Glutathione inhibits the reaction [Sodium Chloride results in increased phosphorylation of MAPK9 protein] (PMID 23816505)
- pyrazolanthrone inhibits the reaction [Sodium Chloride results in increased phosphorylation of MAPK9 protein] (PMID 23816505)
- pyrazolanthrone inhibits the reaction [Sodium Chloride results in increased expression of SP1 protein] (PMID 23816505)
- U 0126 inhibits the reaction [Sodium Chloride results in increased expression of SP1 protein] (PMID 23816505)

Effects on cell and tissue processes:
- Sodium Chloride affects the reaction [Trimethoprim affects monoatomic ion transport], in Kidney (PMID 8943491)
- Aminophylline inhibits the reaction [Sodium Chloride results in increased negative regulation of vasoconstriction], in Kidney (PMID 6864522)
- Sodium Chloride results in increased negative regulation of vasoconstriction, in Kidney (PMID 6864522)
- [Calcium Chloride co-treated with Sodium Chloride] results in increased regulation of blood pressure, in Cardiovascular System (PMID 1665068)
- Nicardipine inhibits the reaction [[Calcium Chloride co-treated with Sodium Chloride] results in increased regulation of blood pressure], in Cardiovascular System (PMID 1665068)
- Sodium Chloride inhibits the reaction [Trimethoprim results in increased renal sodium excretion], in Kidney (PMID 8943491)
